Caption: Schematic representation of the biosynthetic pathway of RFOs.
Paper: Isolation and characterization of galactinol synthases from hybrid poplar. Faride Unda, et al. J Exp Bot. 2012 Mar;63(5):2059-2069. PMC3295395, Fig. 1
Pathway figure: Schematic representation of the biosynthetic pathway of RFOs
